Ptpn11: innate immunity interactions
Curated in InnateDB. Organism: Mus musculus.

Cd300lf physically associates with Ptpn11 (physical association). anti tag coimmunoprecipitation, pro-b cell, peripheral blood, PMID 19561101
Fcgr2b physically associates with Ptpn11 (physical association; Fcgr2b DNA). anti bait coimmunoprecipitation, mononuclear cell, bone marrow, PMID 17949802
Gab2 physically associates with Ptpn11 (physical association). anti bait coimmunoprecipitation, mast cell, bone marrow, PMID 12089510
Lilrb3, Ptpn6, and Ptpn11 forms a complex (complex assembly). anti bait coimmunoprecipitation, macrophage, PMID 20398663; anti bait coimmunoprecipitation, eosinophils, spleen, PMID 18316626
Ms4a2 physically associates with Ptpn11 (physical association; Ms4a2 DNA). pull down, mononuclear cell, bone marrow, PMID 15355979
Shc1 physically associates with Ptpn11 (physical association). anti bait coimmunoprecipitation, fibroblast, basophilic leukemia cell line, PMID 17579026